Ortholog: pectin-derived oligosaccharide transport system permease protein
KEGG ortholog K25677
Symbol: yesP

## Functional classification
  KEGG Orthology (KO) > Brite Hierarchies > Protein families: signaling and cellular processes > Transporters
  Transporters > ABC transporters, prokaryotic type > Saccharide, polyol, and lipid transporters > Pectin-derived oligosaccharide transporter

## Genes in model organisms
  Bacillus subtilis subsp. subtilis 168: yesP

## Cross-references
  COG: COG1175
  TC: 3.A.1.1

## References
  Ferreira MJ et al. The MsmX ATPase plays a crucial role in pectin mobilization by Bacillus subtilis. PLoS One 12:e0189483 (2017) doi:10.1371/journal.pone.0189483
  Sugiura H et al. Bacterial inducible expression of plant cell wall-binding protein YesO through conflict between Glycine max and saprophytic Bacillus subtilis. Sci Rep 10:18691 (2020) doi:10.1038/s41598-020-75359-0
